Data on one enzyme class from the literature (BRENDA) (part 4 of 14)
Reaction: ATP + L-leucine + tRNALeu = AMP + diphosphate + L-leucyl-tRNALeu

Metals and ions:
- Al3+ (accelerates reaction); Geobacillus stearothermophilus [Dombou 1986]
- Ba2+ (Mg2+, Mn2+, Ca2+ and Ba2+ similarly effective, optimal concentration: 0.1 mM); Saccharomyces cerevisiae [Chirikjian 1973]
- Ca2+ (75% of the maximal activity obtained with Mg2+); Euglena gracilis [Imbault 1981]
- Ca2+ (Mg2+, Mn2+, Ca2+ and Ba2+ similarly effective, optimal concentration: 0.1 mM); Saccharomyces cerevisiae [Chirikjian 1973]
- Ca2+ (can partially replace Mg2+ in activation (in chloroplastic enzyme, not in cytoplasmic enzyme)); Euglena gracilis [Imbault 1981, Imbault 1982]
- Co2+ (40% of the maximal activity obtained with Mg2+); Euglena gracilis [Imbault 1981]
- Co2+ (can partially replace Mg2+ in activation (in chloroplastic enzyme, not in cytoplasmic enzyme); Euglena gracilis [Imbault 1981, Imbault 1982]
- Fe2+ (accelerates reaction); Geobacillus stearothermophilus [Dombou 1986]
- Fe3+ (accelerates reaction); Geobacillus stearothermophilus [Dombou 1986]
- K+ (30 mM KCl enhance activity of cytoplasmic enzyme, no effect on chloroplastic enzyme, concentrations higher than 30 mM inhibit cytoplasmic enzyme more strongly than chloroplastic enzyme); Euglena gracilis [Imbault 1982]
- K+ (5.0 mM, mitochondrial enzyme, 2.5 mM, cytoplasmic enzyme); Tetrahymena pyriformis [Chiu 1975]
- K+ (optimal concentration: 80 mM KCl); Cyberlindnera jadinii [Murasugi 1975]
- K+ (slight stimulation by 50 mM KCl, progressive inhibition with higher concentrations); Phaseolus vulgaris [Souciet 1982]
- K+ (the enzyme activity requires high KCl concentration with highest activity in the presence of 3.75 M KCl); Natrialba magadii [Fang 2014]
- Mg2+; Saccharomyces cerevisiae, Aquifex aeolicus, Escherichia coli, Homo sapiens, Pyrococcus horikoshii, Mus musculus, Methanothermobacter thermautotrophicus, Giardia intestinalis, Trypanosoma brucei [Lin 1975, Ma 2006, Zhai 2007, Lue 2007, Fukunaga 2007, Vu 2007, Betha 2007, Viezeliene 2006, Hsu 2006, Karkhanis 2006, Praetorius-Ibba 2007, Nawaz 2007, Zhu 2007, Mascarenhas 2008, Zhou 2010b, Ding 2011]
- Mg2+ (Mg2+, Mn2+, Ca2+ and Ba2+ similarly effective, optimal concentration: 0.1 mM); Saccharomyces cerevisiae [Chirikjian 1973]
- Mg2+ (activates); Tritrichomonas augusta, Cyberlindnera jadinii, Euglena gracilis [Horner 1991, Murasugi 1975, Imbault 1981]
- Mg2+ (optimal Mg2+/ATP ratio: 1.2); Euglena gracilis [Imbault 1981]
- Mg2+ (optimal Mg2+/ATP ratio: 1.5); Phaseolus vulgaris [Dietrich 1983]
- Mg2+ (optimal concentration is 12 mM); Aquifex aeolicus [Xu 2002]
- Mg2+ (optimal concentration: 14 mM Mg-acetate); Tritrichomonas augusta [Horner 1991]
- Mg2+ (optimal concentration: 2.5 mM (mitochondrial enzyme), 10 mM (cytoplasmic enzyme)); Tetrahymena pyriformis [Chiu 1975]
- Mg2+ (optimal concentration: 4 mM (with an ATP concentration of 2 mM)); Cyberlindnera jadinii [Murasugi 1975]
- Mg2+ (required); Giardia intestinalis, Pyrococcus horikoshii, Thermus thermophilus, Homo sapiens, Mus musculus, Escherichia coli, Mesomycoplasma mobile, Aquifex aeolicus [Zhou 2010a, Hagiwara 2010, Chen 2011, Yoon 2016, Sato 2018, Giordano 2015, Yan 2015, Gudzera 2016, Kumar 2015, Dulic 2018, Huang 2014]
- Mg2+ (the optimum Mg2+:ATP ratio for aminoacylation is 3:1); Mycobacterium tuberculosis [Hu 2013]
- Mg2+ required; Bos taurus [Wang 2014]
- Mn2+ (75% of the maximal activity obtained with Mg2+); Euglena gracilis [Imbault 1981]
- Mn2+ (Mg2+, Mn2+, Ca2+ and Ba2+ similarly effective, optimal concentration: 0.1 mM); Saccharomyces cerevisiae [Chirikjian 1973]
- Mn2+ (can partially replace Mg2+ in activation (in chloroplastic enzyme, not in cytoplasmic enzyme)); Euglena gracilis [Imbault 1981, Imbault 1982]
- Sn2+ (accelerates reaction); Geobacillus stearothermophilus [Dombou 1986]
- Sn4+ (accelerates reaction); Geobacillus stearothermophilus [Dombou 1986]
- Zn2+ (contains zinc); Mycoplasmopsis synoviae, Mesomycoplasma mobile [Li 2013]
- Zn2+ (required, zinc is the molecular switch that controls the catalytic cycle of bacterial leucyl-tRNA synthetase. A specialized zinc-binding domain 1 (ZN-1), when associated with Zn2+, assumes a rigid architecture that is stabilized by thiol groups from the residues C159, C176, and C179. When LeuRS is in the aminoacylation complex, these cysteine residues forman equilateral planar triangular configuration with Zn2+, but when LeuRS transitions to the editing conformation, this geometric configuration breaks down. The wild-type enzyme binds Zn2+ to a greater extent than any of the mutant LeuRSs); Escherichia coli [Kumar 2015]

Activators (+):
- a complex between prolyl-tRNA synthetase, ProRS, and LeuRS in Methanothermobacter thermautotrophicus enhances tRNAPro aminoacylation, overview; Methanothermobacter thermautotrophicus [Praetorius-Ibba 2007]
- Al3+ (in vivo acceptor activity of tRNALeu is decreased by 23% thereby the leucyl-tRNA synthetase activity is increased by 20%, overview); Mus musculus [Viezeliene 2006]
- cadmium; Mus musculus [Staneviciene 2008]
- DTT; Escherichia coli, Saccharomyces cerevisiae [Vu 2007, Hsu 2006]
- putrescine (optimal concentration: 5.5 mM); Tritrichomonas augusta [Horner 1991]
- spermidine (in absence of Mg2+ spermine allows a very low level of cytoplasmic enzyme); Euglena gracilis [Imbault 1982]
- spermidine (optimal concentration: 3 mM); Tritrichomonas augusta [Horner 1991]
- tRNALeu (presence of tRNALeu robustly stimulates editing activity); Escherichia coli, Aquifex aeolicus [Tan 2010]

Inhibitors (-):
- aminoacylation and editing reaction are resistant to inactivation by compound AN2690; Aquifex aeolicus [Tan 2010]
- derivatives of 5-phenylamino-2H-[1,2,4]triazin-3-one as leucyl-tRNA synthetase (LeuRS) inhibitors, docking study, overview. The inhibitory activity of some compounds against pathogenic LeuRS is 10fold higher compared to the human enzyme. Hydrogen bond-foming amino acids in active site of LeuRS are Phe97, Tyr99, Glu103, His109, Tyr113, Asp137, Ser631, Gly678, Glu680, His681, Gln714, Ile717, Lys759, and Ile760; Homo sapiens [Gudzera 2016]
- derivatives of 5-phenylamino-2H-[1,2,4]triazin-3-one as leucyl-tRNA synthetase (LeuRS) inhibitors, docking study, overview. The inhibitory activity of some compounds against pathogenic LeuRS is 10fold higher compared to the human enzyme. Hydrogen bond-foming amino acids in active site of LeuRS are Phe97, Tyr99, Glu103, His109, Tyr113, Asp137, Ser631, Gly678, Glu680, His681, Gln714, Ile717, Lys759, and Ile760. No inhibition by 5-[(6-methyl-5-oxo-4,5-dihydro-1,2,4-triazin-3-yl)amino]cyclohexa-2,4-diene-1-carboxylic acid, 4-[(4-oxo-3,4,5,6,7,8-hexahydroquinazolin-2-yl)amino]benzoic acid, 2-(2-hydroxyanilino)-5,6,7,8-tetrahydroquinazolin-4(3H)-one, 4-[(6-oxo-4-propyl-1,6-dihydropyrimidin-2-yl)amino]benzoic acid, 2-(4-hydroxyanilino)-6-propylpyrimidin-4(3H)-one, 2-(2-hydroxyanilino)-6-propylpyrimidin-4(3H)-one, 2-(4-hydroxy-2-methylanilino)-6-propylpyrimidin-4(3H)-one, 2-(3-hydroxy-4-methylanilino)-6-propylpyrimidin-4(3H)-one, 3-(2-hydroxyanilino)-1,2,4-triazin-5(4H)-one, 3-(4-hydroxyanilino)-1,2,4-triazin-5(4H)-one, and 2-(2-hydroxyanilino)-3,5,6,7-tetrahydro-4H-cyclopenta[d]pyrimidin-4-one; Mycobacterium tuberculosis [Gudzera 2016]
- design and synthesis of tetra-substituted hexahydro-4H-pyrazino[2,1-c][1,2,4]triazine-4,7(6H)-diones as beta-turn mimetics via tandem N-acyliminium cyclization using a parallel synthetic strategy involving both solid and solution-phase reactions. Construction of a 162-member library of tetra-substituted pyrazinotriazinediones with an average purity of 90% using a solid-phase parallel synthesis platform, and screening for the LRS-RagD interaction inhibition by the compounds, overview; Homo sapiens [Kim 2016]
- development of a GlLeuRS-specific inhibitor for the treatment of giardiasis; Giardia intestinalis [Zhou 2010b]
- enzyme drug inhibitor design and development based on the benzoxaborole structure, inhibitory potencies and effectiveness a anti-trypanosomal drugs, ligand, i.e. benzoxaborole-AMP, docking in the LeuRS homology model, overview; Trypanosoma brucei [Ding 2011]
- inhibition by high levels of mono- and divalent cations; Homo sapiens [Bullard 2000]
- (2E)-3-(1-hydroxy-1,3-dihydro-2,1-benzoxaborol-6-yl)-1-phenylprop-2-en-1-one; Trypanosoma brucei [Ding 2011]
- (2E)-3-(1-hydroxy-1,3-dihydro-2,1-benzoxaborol-7-yl)-1-phenylprop-2-en-1-one; Trypanosoma brucei [Ding 2011]
- (E)-[3-(1,3-dihydro-1-hydroxy-2,1-benzoxaborol-7-yl)]acrylic acid ethyl ester; Trypanosoma brucei [Ding 2011]
- 1-[(1-hydroxy-1,3-dihydro-2,1-benzoxaborol-6-yl)oxy]-4-methylpentan-2-one; Trypanosoma brucei [Ding 2011]
- 1-[(1-hydroxy-1,3-dihydro-2,1-benzoxaborol-6-yl)oxy]butan-2-one; Trypanosoma brucei [Ding 2011]
- 1-[(1-hydroxy-1,3-dihydro-2,1-benzoxaborol-6-yl)oxy]pentan-2-one; Trypanosoma brucei [Ding 2011]
- 1-hydroxy-1,3-dihydro-2,1-benzoxaborol-6-yl cyclohexylcarbamate; Trypanosoma brucei [Ding 2011]
- 1-hydroxy-1,3-dihydro-2,1-benzoxaborol-6-yl phenylcarbamate; Trypanosoma brucei [Ding 2011]
- 1-hydroxy-1,3-dihydro-2,1-benzoxaborole-7-carbaldehyde; Trypanosoma brucei [Ding 2011]
- 2'-dATP; Escherichia coli [Marutzky 1976]
- 2,1-benzoxaborol-1(3H)-ol; Trypanosoma brucei [Ding 2011]
- 2,1-benzoxaborole-1,6(3H)-diol; Trypanosoma brucei [Ding 2011]
- 2-(2,5-dimethylanilino)-5,6,7,8-tetrahydroquinazolin-4(3H)-one (residual activity compared to wild-type enzyme is 71%); Mycobacterium tuberculosis [Gudzera 2016]
- 2-(2-hydroxy-5-methylanilino)-3,5,6,7-tetrahydro-4H-cyclopenta[d]pyrimidin-4-one (residual activity compared to wild-type enzyme is 40%); Mycobacterium tuberculosis [Gudzera 2016]
- 2-(2-hydroxy-5-methylanilino)-6-propylpyrimidin-4(3H)-one (residual activity compared to wild-type enzyme is 93%); Mycobacterium tuberculosis [Gudzera 2016]
- 2-(2-hydroxy-5-methylanilino)quinazolin-4(3H)-one (residual activity compared to wild-type enzyme is 26%); Mycobacterium tuberculosis [Gudzera 2016]
- 2-(2-hydroxyanilino)-6-methylpyrimidin-4(3H)-one (residual activity compared to wild-type enzyme is 42%); Mycobacterium tuberculosis [Gudzera 2016]
- 2-(2-hydroxyanilino)pyrimidin-4(3H)-one (residual activity compared to wild-type enzyme is 37%); Mycobacterium tuberculosis [Gudzera 2016]
- 2-(2-hydroxyanilino)quinazolin-4(3H)-one (residual activity compared to wild-type enzyme is 36%); Mycobacterium tuberculosis [Gudzera 2016]
- 2-(3-hydroxy-4-methylanilino)-6-propylpyrimidin-4(3H)-one (residual activity compared to wild-type enzyme is 36%); Mycobacterium tuberculosis [Gudzera 2016]
- 2-(3-hydroxyanilino)-6-methylpyrimidin-4(3H)-one (residual activity compared to wild-type enzyme is 39%); Mycobacterium tuberculosis [Gudzera 2016]
- 2-(3-hydroxyanilino)quinazolin-4(3H)-one (residual activity compared to wild-type enzyme is 26%); Mycobacterium tuberculosis [Gudzera 2016]
- 2-(4-hydroxy-2-methylanilino)-5,6,7,8-tetrahydroquinazolin-4(3H)-one (residual activity compared to wild-type enzyme is 70%); Mycobacterium tuberculosis [Gudzera 2016]
- 2-(4-hydroxy-2-methylanilino)-6-(propan-2-yl)pyrimidin-4(3H)-one (residual activity compared to wild-type enzyme is 29%); Mycobacterium tuberculosis [Gudzera 2016]
- 2-(4-hydroxy-2-methylanilino)-6-methylpyrimidin-4(3H)-one (residual activity compared to wild-type enzyme is 61%); Mycobacterium tuberculosis [Gudzera 2016]
- 2-(4-hydroxy-2-methylanilino)-6-phenylpyrimidin-4(3H)-one (residual activity compared to wild-type enzyme is 94%); Mycobacterium tuberculosis [Gudzera 2016]
- 2-(4-hydroxyanilino)-6-methylpyrimidin-4(3H)-one (residual activity compared to wild-type enzyme is 28%); Mycobacterium tuberculosis [Gudzera 2016]
- 2-(5-chloro-2-hydroxyanilino)-6-propylpyrimidin-4(3H)-one (residual activity compared to wild-type enzyme is 86%); Mycobacterium tuberculosis [Gudzera 2016]
- 2-[(1-hydroxy-1,3-dihydro-2,1-benzoxaborol-6-yl)oxy]pentan-3-one; Trypanosoma brucei [Ding 2011]
- 2-[3-[(1-hydroxy-1,3-dihydro-2,1-benzoxaborol-6-yl)oxy]propyl]-1H-isoindole-1,3(2H)-dione; Trypanosoma brucei [Ding 2011]
- 3'-Amino-3'-deoxy adenosine 5'-triphosphate; Escherichia coli [Marutzky 1976]
- 3-(2-hydroxy-5-methylanilino)-1,2,4-triazin-5(4H)-one (residual activity compared to wild-type enzyme is 70%); Mycobacterium tuberculosis [Gudzera 2016]
- 3-(2-hydroxy-5-methylanilino)-6-methyl-1,2,4-triazin-5(4H)-one (residual activity compared to wild-type enzyme is 44%); Mycobacterium tuberculosis [Gudzera 2016]
- 3-(2-hydroxy-5-methylanilino)-6-phenyl-1,2,4-triazin-5(4H)-one (residual activity compared to wild-type enzyme is 36%); Mycobacterium tuberculosis [Gudzera 2016]
- 3-(2-hydroxyanilino)-6-methyl-1,2,4-triazin-5(4H)-one (residual activity compared to wild-type enzyme is 38%); Mycobacterium tuberculosis [Gudzera 2016]
- 3-(3-hydroxy-4-methylanilino)-6-methyl-1,2,4-triazin-5(4H)-one (residual activity compared to wild-type enzyme is 83%); Mycobacterium tuberculosis [Gudzera 2016]
- 3-(3-hydroxyanilino)-6-methyl-1,2,4-triazin-5(4H)-one (residual activity compared to wild-type enzyme is 40%); Mycobacterium tuberculosis [Gudzera 2016]
- 3-(3-hydroxyanilino)-6-phenyl-1,2,4-triazin-5(4H)-one (residual activity compared to wild-type enzyme is 57%); Mycobacterium tuberculosis [Gudzera 2016]
- 3-(4-hydroxy-2-methylanilino)-1,2,4-triazin-5(4H)-one (residual activity compared to wild-type enzyme is 51%); Mycobacterium tuberculosis [Gudzera 2016]
- 3-(4-hydroxy-2-methylanilino)-6-methyl-1,2,4-triazin-5(4H)-one (residual activity compared to wild-type enzyme is 70%); Mycobacterium tuberculosis [Gudzera 2016]
- 3-(4-hydroxyanilino)-6-methyl-1,2,4-triazin-5(4H)-one (residual activity compared to wild-type enzyme is 55%); Mycobacterium tuberculosis [Gudzera 2016]
- 3-(4-hydroxyanilino)-6-phenyl-1,2,4-triazin-5(4H)-one (residual activity compared to wild-type enzyme is 36%); Mycobacterium tuberculosis [Gudzera 2016]
- 3-(5-chloro-2-hydroxyanilino)-1,2,4-triazin-5(4H)-one (residual activity compared to wild-type enzyme is 45%); Mycobacterium tuberculosis [Gudzera 2016]
- 3-(5-chloro-2-hydroxyanilino)-6-methyl-1,2,4-triazin-5(4H)-one (residual activity compared to wild-type enzyme is 42%); Mycobacterium tuberculosis [Gudzera 2016]
- 3-[(1-hydroxy-1,3-dihydro-2,1-benzoxaborol-6-yl)oxy]-3-methylbutan-2-one; Trypanosoma brucei [Ding 2011]
- 3-[(1-hydroxy-1,3-dihydro-2,1-benzoxaborol-6-yl)oxy]-4-methylpentan-2-one; Trypanosoma brucei [Ding 2011]
- 3-[(1-hydroxy-1,3-dihydro-2,1-benzoxaborol-6-yl)oxy]butan-2-one; Trypanosoma brucei [Ding 2011]
- 3-[(1-hydroxy-1,3-dihydro-2,1-benzoxaborol-6-yl)oxy]heptan-4-one; Trypanosoma brucei [Ding 2011]
- 3-[(1-hydroxy-1,3-dihydro-2,1-benzoxaborol-6-yl)oxy]hexan-2-one; Trypanosoma brucei [Ding 2011]
- 3-[(1-hydroxy-1,3-dihydro-2,1-benzoxaborol-6-yl)oxy]pentan-2-one; Trypanosoma brucei [Ding 2011]
- 3-[(3-oxo-2,3-dihydro-1,2,4-triazin-5-yl)amino]benzoic acid (residual activity compared to wild-type enzyme is 69%); Mycobacterium tuberculosis [Gudzera 2016]
- 3-[(4-oxo-3,4-dihydroquinazolin-2-yl)amino]benzoic acid (residual activity compared to wild-type enzyme is 36%); Mycobacterium tuberculosis [Gudzera 2016]
- 3-[(6-methyl-3-oxo-2,3-dihydro-1,2,4-triazin-5-yl)amino]benzoic acid (residual activity compared to wild-type enzyme is 57%); Mycobacterium tuberculosis [Gudzera 2016]
- 3-[4-(2-oxopropyl)anilino]-6-phenyl-1,2,4-triazin-5(4H)-one (residual activity compared to wild-type enzyme is 52%); Mycobacterium tuberculosis [Gudzera 2016]
- 4-[(4-methyl-6-oxo-1,6-dihydropyrimidin-2-yl)amino]benzoic acid (residual activity compared to wild-type enzyme is 70%); Mycobacterium tuberculosis [Gudzera 2016]
- 4-[(5-methyl-6-oxo-1,6-dihydropyrimidin-2-yl)amino]benzoic acid (residual activity compared to wild-type enzyme is 71%); Mycobacterium tuberculosis [Gudzera 2016]
- 4-[(5-oxo-4,5-dihydro-1,2,4-triazin-3-yl)amino]benzoic acid (residual activity compared to wild-type enzyme is 70%); Mycobacterium tuberculosis [Gudzera 2016]
- 4-[(6-methyl-3-oxo-2,3-dihydro-1,2,4-triazin-5-yl)amino]benzoic acid (residual activity compared to wild-type enzyme is 64%); Mycobacterium tuberculosis [Gudzera 2016]
- 4-methyl-3-[(3-oxo-2,3-dihydro-1,2,4-triazin-5-yl)amino]benzoic acid (residual activity compared to wild-type enzyme is 65%); Mycobacterium tuberculosis [Gudzera 2016]
- 4-methyl-3-[(4-methyl-6-oxo-1,6-dihydropyrimidin-2-yl)amino]benzoic acid (residual activity compared to wild-type enzyme is 56%); Mycobacterium tuberculosis [Gudzera 2016]
- 5-(2-hydroxy-4-methylanilino)-1,2,4-triazin-3(2H)-one (residual activity compared to wild-type enzyme is 73%); Mycobacterium tuberculosis [Gudzera 2016]
- 5-(2-hydroxy-5-methylanilino)-1,2,4-triazin-3(2H)-one (residual activity compared to wild-type enzyme is 70%); Mycobacterium tuberculosis [Gudzera 2016]
- 5-(2-hydroxyanilino)-1,2,4-triazin-3(2H)-one (residual activity compared to wild-type enzyme is 72%); Mycobacterium tuberculosis [Gudzera 2016]
- 5-(2-hydroxyanilino)-6-methyl-1,2,4-triazin-3(2H)-one (residual activity compared to wild-type enzyme is 67%); Mycobacterium tuberculosis [Gudzera 2016]
- 5-(4-hydroxy-2-methylanilino)-6-methyl-1,2,4-triazin-3(2H)-one (residual activity compared to wild-type enzyme is 72%); Mycobacterium tuberculosis [Gudzera 2016]
- 5-(4-hydroxyanilino)-1,2,4-triazin-3(2H)-one (residual activity compared to wild-type enzyme is 70%); Mycobacterium tuberculosis [Gudzera 2016]
- 5-(4-hydroxyanilino)-6-methyl-1,2,4-triazin-3(2H)-one (residual activity compared to wild-type enzyme is 55%); Mycobacterium tuberculosis [Gudzera 2016]
- 5-(5-chloro-2-hydroxy-phenylamino)-2H-[1,2,4]triazin-3-one (binding mode, overview); Homo sapiens [Gudzera 2016]
- 5-(5-chloro-2-hydroxy-phenylamino)-2H-[1,2,4]triazin-3-one (residual activity compared to wild-type enzyme is 18%, binding mode, overview); Mycobacterium tuberculosis [Gudzera 2016]
- 5-(5-chloro-2-hydroxy-phenylamino)-6-methyl-2H-[1,2,4]triazin-3-one (binding mode, overview); Homo sapiens [Gudzera 2016]
- 5-(5-chloro-2-hydroxy-phenylamino)-6-methyl-2H-[1,2,4]triazin-3-one (residual activity compared to wild-type enzyme is 2.3%, binding mode, overview); Mycobacterium tuberculosis [Gudzera 2016]
- 5-[(6-methyl-3-oxo-2,3-dihydro-1,2,4-triazin-5-yl)amino]benzene-1,3-dicarboxylic acid (residual activity compared to wild-type enzyme is 72%); Mycobacterium tuberculosis [Gudzera 2016]
- 5-fluoro-1,3-dihydro-1-hydroxy-2,1-benzoxaborole (i.e. AN2690, 0.1 mM, 5fold decrease in aminoacylation activity); Escherichia coli [Tan 2010]
- 5-fluoro-1,3-dihydro-1-hydroxy-2,1-benzoxaborole (i.e. AN2690, the editing active site is the proven target for the broad-spectrum drug. But the post-transfer editing by LeuRS is resistant to the broad-spectrum drug AN2690, AN2690 resistance and its possible mechanism, overview); Giardia intestinalis [Zhou 2010b]
- 5-fluoro-2,1-benzoxaborol-1(3H)-ol (AN-2690, antibiotic which specifically targets the editing active site of LeuRS); Homo sapiens, Saccharomyces cerevisiae [Yao 2008a]
- 5-phenylamino-2H-[1,2,4]triazin-3-one; Mycobacterium tuberculosis [Gudzera 2016]
- 6,8-dibenzyl-2-(4-methylphenyl)-4,7-dioxo-N-(prop-2-en-1-yl)hexahydro-2H-pyrazino[2,1-c][1,2,4]triazine-1(6H)-carboxamide; Homo sapiens [Kim 2016]
- 6-(2,2-dimethoxyethoxy)-2,1-benzoxaborol-1(3H)-ol; Trypanosoma brucei [Ding 2011]
- 6-(2-methoxyethoxy)-2,1-benzoxaborol-1(3H)-ol; Trypanosoma brucei [Ding 2011]
- 6-(3-hydroxypropyl)-2,1-benzoxaborol-1(3H)-ol; Trypanosoma brucei [Ding 2011]
- 6-(benzyloxy)-2,1-benzoxaborol-1(3H)-ol; Trypanosoma brucei [Ding 2011]
- 6-(cyclohexylmethoxy)-2,1-benzoxaborol-1(3H)-ol; Trypanosoma brucei [Ding 2011]
- 6-(propan-2-yloxy)-2,1-benzoxaborol-1(3H)-ol; Trypanosoma brucei [Ding 2011]
- 6-(pyridin-2-ylmethoxy)-2,1-benzoxaborol-1(3H)-ol; Trypanosoma brucei [Ding 2011]
- 6-(quinolin-2-yloxy)-2,1-benzoxaborol-1(3H)-ol; Trypanosoma brucei [Ding 2011]
- 6-[(2-fluorobenzyl)oxy]-2,1-benzoxaborol-1(3H)-ol; Trypanosoma brucei [Ding 2011]
- 6-[(3-hydroxypentan-2-yl)oxy]-2,1-benzoxaborol-1(3H)-ol; Trypanosoma brucei [Ding 2011]
- 6-butoxy-2,1-benzoxaborol-1(3H)-ol; Trypanosoma brucei [Ding 2011]
- 6-dimethylaminopurine riboside 5'-triphosphate; Escherichia coli [Marutzky 1976]
- 6-ethoxy-2,1-benzoxaborol-1(3H)-ol; Trypanosoma brucei [Ding 2011]
- 6-mercaptopurine riboside 5'-triphosphate; Escherichia coli [Marutzky 1976]
- 6-methylaminopurine riboside 5'-triphosphate; Escherichia coli [Marutzky 1976]
- 6-propoxy-2,1-benzoxaborol-1(3H)-ol; Trypanosoma brucei [Ding 2011]
- 7-(3-hydroxypropyl)-2,1-benzoxaborol-1(3H)-ol; Trypanosoma brucei [Ding 2011]
- 8-benzyl-6-[(4-chlorophenyl)methyl]-2-(4-methylphenyl)-4,7-dioxo-N-(prop-2-en-1-yl)hexahydro-2H-pyrazino[2,1-c][1,2,4]triazine-1(6H)-carboxamide; Homo sapiens [Kim 2016]
- 8-benzyl-N-([1,1'-biphenyl]-2-yl)-2-methyl-4,7-dioxo-6-(propan-2-yl)hexahydro-2H-pyrazino[2,1-c][1,2,4]triazine-1(6H)-carboxamide; Homo sapiens [Kim 2016]
- [(1-hydroxy-1,3-dihydro-2,1-benzoxaborol-6-yl)oxy]acetaldehyde; Trypanosoma brucei [Ding 2011]
- [(1-hydroxy-1,3-dihydro-2,1-benzoxaborol-6-yl)oxy]acetic acid; Trypanosoma brucei [Ding 2011]
- [4-[(4-oxo-3,4-dihydroquinazolin-2-yl)amino]phenyl]acetic acid (residual activity compared to wild-type enzyme is 37%); Mycobacterium tuberculosis [Gudzera 2016]
- [4-[(5-oxo-4,5-dihydro-1,2,4-triazin-3-yl)amino]phenyl]acetic acid (residual activity compared to wild-type enzyme is 72%); Mycobacterium tuberculosis [Gudzera 2016]
- [4-[(6-methyl-5-oxo-4,5-dihydro-1,2,4-triazin-3-yl)amino]phenyl]acetic acid (residual activity compared to wild-type enzyme is 71%); Mycobacterium tuberculosis [Gudzera 2016]
- adenine arabinoside 5'-triphosphate; Escherichia coli [Marutzky 1976]
- adenosine; Escherichia coli [Marutzky 1976]
- adenyl(alpha,beta-methylene)triphosphonate; Escherichia coli [Marutzky 1976]
- adenylyl(beta,gamma-imido)triphosphonate; Escherichia coli [Marutzky 1976]
- adenylyl(beta,gamma-methylene)diphosphonate; Escherichia coli [Marutzky 1976]
- ADP; Escherichia coli [Marutzky 1976]
- Al3+ (in vitro the enzyme is inhibited by 40% at 0.04 mM, Al3+ inhibits the enzyme in vivo and in vitro, quantitative analysis, in vivo acceptor activity of tRNALeu is decreased by 23% thereby the leucyl-tRNA synthetase activity is increased by 20%, overview); Mus musculus [Viezeliene 2006]
- AMP; Saccharomyces cerevisiae, Escherichia coli [Lin 1975, Marutzky 1976]
- ATP (at high concentration, the A293 mutants are ore sensitive); Escherichia coli [Chen 2001]
- ATP (at high concentration, the mutants are more sensisitve than the wild-type enzyme); Escherichia coli [Du 2003]
- BC-LI-0186 (the interaction between RagD and LRS is disrupted by compound BC-LI-0186 inhibitong the translocation of the enzyme to the lysosome); Homo sapiens [Choi 2017]
- Cd2+ (in presence of 0.1 mM Mg2+); Saccharomyces cerevisiae [Chirikjian 1973]
- diphosphate; Neurospora crassa [Airas 1986a]
- DTNB; Saccharomyces cerevisiae [Chirikjian 1973]
- DTT; Saccharomyces cerevisiae [Chirikjian 1973]
- ethyl (2E)-3-(1-hydroxy-1,3-dihydro-2,1-benzoxaborol-6-yl)prop-2-enoate; Trypanosoma brucei [Ding 2011]
- ethyl 2-[(1-hydroxy-1,3-dihydro-2,1-benzoxaborol-6-yl)oxy]-2-methylpropanoate; Trypanosoma brucei [Ding 2011]
- ethyl 2-[(1-hydroxy-1,3-dihydro-2,1-benzoxaborol-6-yl)oxy]butanoate; Trypanosoma brucei [Ding 2011]
- ethyl 2-[(1-hydroxy-1,3-dihydro-2,1-benzoxaborol-6-yl)oxy]propanoate; Trypanosoma brucei [Ding 2011]
- ethyl 3-(1-hydroxy-1,3-dihydro-2,1-benzoxaborol-6-yl)propanoate; Trypanosoma brucei [Ding 2011]
- ethyl 3-(1-hydroxy-1,3-dihydro-2,1-benzoxaborol-7-yl)propanoate; Trypanosoma brucei [Ding 2011]
- ethyl [(1-hydroxy-1,3-dihydro-2,1-benzoxaborol-6-yl)oxy](phenyl)acetate; Trypanosoma brucei [Ding 2011]
- ethyl [(1-hydroxy-1,3-dihydro-2,1-benzoxaborol-6-yl)oxy]acetate; Trypanosoma brucei [Ding 2011]
- ITP; Escherichia coli [Marutzky 1976]
- methyl [(1-hydroxy-1,3-dihydro-2,1-benzoxaborol-6-yl)oxy]acetate; Trypanosoma brucei [Ding 2011]
- N,8-dibenzyl-6-[(4-hydroxyphenyl)methyl]-2-methyl-4,7-dioxohexahydro-2H-pyrazino[2,1-c][1,2,4]triazine-1(6H)-carboxamide; Homo sapiens [Kim 2016]
- N-(4-fluorophenyl)-8-[(furan-2-yl)methyl]-2-methyl-4,7-dioxo-6-[3-[N'-(2,2,4,6,7-pentamethyl-2,3-dihydro-1-benzofuran-5-yl)carbamimidamido]propyl]hexahydro-2H-pyrazino[2,1-c][1,2,4]triazine-1(6H)-carboxamide; Homo sapiens [Kim 2016]
- N-benzyl-8-[(furan-2-yl)methyl]-2-(4-methylphenyl)-4,7-dioxo-6-(propan-2-yl)hexahydro-2H-pyrazino[2,1-c][1,2,4]triazine-1(6H)-carboxamide; Homo sapiens [Kim 2016]
- N-benzyl-8-butyl-2-(4-methylphenyl)-4,7-dioxo-6-(propan-2-yl)hexahydro-2H-pyrazino[2,1-c][1,2,4]triazine-1(6H)-carboxamide; Homo sapiens [Kim 2016]
- N-benzyl-8-butyl-6-[(4-chlorophenyl)methyl]-2-(4-methylphenyl)-4,7-dioxohexahydro-2H-pyrazino[2,1-c][1,2,4]triazine-1(6H)-carboxamide; Homo sapiens [Kim 2016]
- N-ethyl-2-[(1-hydroxy-1,3-dihydro-2,1-benzoxaborol-6-yl)oxy]acetamide; Trypanosoma brucei [Ding 2011]
- N-tert-butyl-2-[(1-hydroxy-1,3-dihydro-2,1-benzoxaborol-6-yl)oxy]acetamide; Trypanosoma brucei [Ding 2011]
- NaCl (no activity of isoform LeuRS1 is detected in NaCl solutions); Natrialba magadii [Fang 2014]
- Nalidixic acid; Saccharomyces cerevisiae [Wright 1981]
- NEM; Cyberlindnera jadinii [Murasugi 1975]
- norvaline; Homo sapiens [Yao 2008a]
- novobiocin; Saccharomyces cerevisiae [Wright 1981]
- O-[N-(L-norvalyl)sulfamoyl]adenosine (analogue to the reaction intermediate, non-hydrolyzable); Thermus thermophilus [Lincecum 2003]
- Oxolinic acid; Saccharomyces cerevisiae [Wright 1981]
- p-chloromercuribenzoate; Saccharomyces cerevisiae, Cyberlindnera jadinii [Chirikjian 1973, Murasugi 1975]
- Purine riboside 5'-triphosphate; Escherichia coli [Marutzky 1976]
- tert-butyl [(1-hydroxy-1,3-dihydro-2,1-benzoxaborol-6-yl)oxy]acetate; Trypanosoma brucei [Ding 2011]
- tert-butyl [2-[(1-hydroxy-1,3-dihydro-2,1-benzoxaborol-6-yl)oxy]ethyl]carbamate; Trypanosoma brucei [Ding 2011]
- Zn2+ (in presence of 0.1 mM Mg2+); Saccharomyces cerevisiae [Chirikjian 1973]

Enzyme: EC 6.1.1.4: leucine-tRNA ligase.

References:
[Wright 1981] Wright, H.T.; Nurse, K.C.; Goldstein, D.J. Naldixic acid, oxolinic acid, and novobiocin inhibit yeast glycyl- and leucyl-transfer RNA synthetases (1981), Science, 213, 455-456.
[Airas 1986a] Airas, R.K.; Cramer, F. Pyrophosphate-caused inhibition of the aminoacylation of tRNA by the leucyl-tRNA synthetase from Neurospora crassa (1986), Eur. J. Biochem., 160, 291-296.
[Horner 1991] Horner, J.; Champney, W.S.; Samuels, R. Characteristics of a leucine aminoacyl transfer RNA synthetase from Tritrichomonas augusta (1991), Int. J. Parasitol., 21, 275-277.
[Chirikjian 1973] Chirikjian, J.G.; Kanagalingam, K.; Lau, E.; Fresco, J.R. Purification and properties of leucyl-tRNA synthetase from bakers' yeast (1973), J. Biol. Chem., 248, 1074-1079.
[Murasugi 1975] Murasugi, A.; Hayashi, H. Purification and properties of leucyl-tRNA synthetase from Candida utilis (1975), Eur. J. Biochem., 57, 169-175.
[Chiu 1975] Chiu, A.O.S.; Suyama, Y. The absence of structural relationship between mitochondrial and cytoplasmic leucyl-tRNA synthetases from Tetrahymena pyriformis (1975), Arch. Biochem. Biophys., 171, 43-54.
[Lin 1975] Lin, C.S.; Irwin, R.; Chirikjian, J.G. Kinetic studies of leucyl transfer RNA synthetase from bakers' yeast. Order of addition of substrates and release of products (1975), J. Biol. Chem., 250, 9299-9303.
[Marutzky 1976] Marutzky, R.; Flossdorf, J.; Kula, M.R. ATP-analogue as substrates for leucyl-TRNA synthetase from Escherichia coli MRE 600 (1976), Nucleic Acids Res., 3, 2067-2077.
[Imbault 1981] Imbault, P.; Colas, B.; Sarantoglou, V.; Boulanger, Y.; Weil, J.H. Chloroplast leucyl-tRNA synthetase from Euglena gracilis. Purification, kinetic analysis, and structural characterization (1981), Biochemistry, 20, 5855-5859.
[Souciet 1982] Souciet, G.; Dietrich, A.; Colas, B.; Razafimahatratra, P.; Weil, J.H. Purification and properties of chloroplast leucyl-tRNA synthetase from a higher plant. Phaseolus vulgaris (1982), J. Biol. Chem., 257, 9598-9604.
[Imbault 1982] Imbault, P.; Sarantoglou, V.; Weil, J.H. Properties of purified chloroplastic and cytoplasmic valyl- and leucyl-tRNA synthetases from Euglena gracilis (1982), Phytochemistry, 21, 1189-1193.
[Dietrich 1983] Dietrich, A.; Souciet, G.; Colas, B.; Weil, J.H. Phaseolus vulgaris cytoplasmic leucyl-tRNA synthetase. Purification and comparison of its catalytic, structural, and immunological properties with those of the chloroplastic enzyme (1983), J. Biol. Chem., 258, 12386-12393.
[Dombou 1986] Dombou, M.; Nakajima, H.; Kitabatake, S.; Tomita, K.; Imahori, K. Kinetics of peptide synthesis by the leucyl-tRNA synthetase from Bacillus stearothermophilus (1986), Agric. Biol. Chem., 50, 2967-2972.
[Chen 2001] Chen, J.F.; Li, T.; Wang, E.D.; Wang, Y.L. Effect of alanine-293 replacement on the activity, ATP binding, and editing of Escherichia coli leucyl-tRNA synthetase (2001), Biochemistry, 40, 1144-1149.
[Bullard 2000] Bullard, J.M.; Cai, Y.C.; Spremulli, L.L. Expression and characterization of the human mitochondrial leucyl-tRNA synthetase (2000), Biochim. Biophys. Acta, 1490, 245-258.
[Xu 2002] Xu, M.G.; Chen, J.F.; Martin, F.; Zhao, M.W.; Eriani, G.; Wang, E.D. Leucyl-tRNA synthetase consisting of two subunits from hyperthermophilic bacteria Aquifex aeolicus (2002), J. Biol. Chem., 277, 41590-41596.
[Du 2003] Du, X.; Wang, E.D. E292 is important for the aminoacylation activity of Escherichia coli leucyl-tRNA synthetase (2003), J. Protein Chem., 22, 71-76.
[Lincecum 2003] Lincecum, T.L., Jr.; Tukalo, M.; Yaremchuk, A.; Mursinna, R.S.; Williams, A.M.; Sproat, B.S.; Van Den Eynde, W.; Link, A.; Van Calenbergh, S.; Grotli, M.; Martinis, S.A.; Cusack, S. Structural and mechanistic basis of pre- and posttransfer editing by leucyl-tRNA synthetase (2003), Mol. Cell, 11, 951-963.
[Ma 2006] Ma, J.J.; Zhao, M.W.; Wang, E.D. Split leucine-specific domain of leucyl-tRNA synthetase from the hyperthermophilic bacterium Aquifex aeolicus (2006), Biochemistry, 45, 14809-14816.
[Zhai 2007] Zhai, Y.; Nawaz, M.H.; Lee, K.W.; Kirkbride, E.; Briggs, J.M.; Martinis, S.A. Modulation of substrate specificity within the amino acid editing site of leucyl-tRNA synthetase (2007), Biochemistry, 46, 3331-3337.
[Lue 2007] Lue, S.W.; Kelley, S.O. A single residue in leucyl-tRNA synthetase affecting amino acid specificity and tRNA aminoacylation (2007), Biochemistry, 46, 4466-4472.
[Fukunaga 2007] Fukunaga, R.; Yokoyama, S. The C-terminal domain of the archaeal leucyl-tRNA synthetase prevents misediting of isoleucyl-tRNA(Ile) (2007), Biochemistry, 46, 4985-4996.
[Vu 2007] Vu, M.T.; Martinis, S.A. A unique insert of leucyl-tRNA synthetase is required for aminoacylation and not amino acid editing (2007), Biochemistry, 46, 5170-5176.
[Betha 2007] Betha, A.K.; Williams, A.M.; Martinis, S.A. Isolated CP1 domain of Escherichia coli leucyl-tRNA synthetase is dependent on flanking hinge motifs for amino acid editing activity (2007), Biochemistry, 46, 6258-6267.
[Viezeliene 2006] Viezeliene, D.; Rodovicius, H.; Ivanov, L. Effect of aluminum ions on the activities of tRNALeu and leucyl-tRNA synthetase in mouse liver in vivo and in vitro (2006), Biologija (Vilnius), 4, 28-30.
[Hsu 2006] Hsu, J.L.; Rho, S.B.; Vannella, K.M.; Martinis, S.A. Functional divergence of a unique C-terminal domain of leucyl-tRNA synthetase to accommodate its splicing and aminoacylation roles (2006), J. Biol. Chem., 281, 23075-23082.
[Karkhanis 2006] Karkhanis, V.A.; Boniecki, M.T.; Poruri, K.; Martinis, S.A. A viable amino acid editing activity in the leucyl-tRNA synthetase CP1-splicing domain is not required in the yeast mitochondria (2006), J. Biol. Chem., 281, 33217-33225.
[Praetorius-Ibba 2007] Praetorius-Ibba, M.; Hausmann, C.D.; Paras, M.; Rogers, T.E.; Ibba, M. Functional association between three archaeal aminoacyl-tRNA synthetases (2007), J. Biol. Chem., 282, 3680-3687.
[Nawaz 2007] Nawaz, M.H.; Pang, Y.L.; Martinis, S.A. Molecular and functional dissection of a putative RNA-binding region in yeast mitochondrial leucyl-tRNA synthetase (2007), J. Mol. Biol., 367, 384-394.
[Zhu 2007] Zhu, B.; Zhao, M.W.; Eriani, G.; Wang, E.D. A present-day aminoacyl-tRNA synthetase with ancestral editing properties (2007), RNA, 13, 15-21.
[Mascarenhas 2008] Mascarenhas, A.P.; Martinis, S.A. Functional segregation of a predicted hinge site within the beta-strand linkers of Escherichia coli leucyl-tRNA synthetase (2008), Biochemistry, 47, 4808-4816.
[Yao 2008a] Yao, P.; Zhou, X.L.; He, R.; Xue, M.Q.; Zheng, Y.G.; Wang, Y.F.; Wang, E.D. Unique residues crucial for optimal editing in yeast cytoplasmic Leucyl-tRNA synthetase are revealed by using a novel knockout yeast strain (2008), J. Biol. Chem., 283, 22591-22600.
[Staneviciene 2008] Staneviciene, I.; Sadauskiene, I.; Lesauskaite, V.; Ivanoviene, L.; Kasauskas, A.; Ivanov, L. Subacute effects of cadmium and zinc ions on protein synthesis and cell death in mouse liver (2008), Medicina (Kaunas), 44, 131-138.
[Tan 2010] Tan, M.; Zhu, B.; Zhou, X.L.; He, R.; Chen, X.; Eriani, G.; Wang, E.D. tRNA-dependent pre-transfer editing by prokaryotic leucyl-tRNA synthetase (2010), J. Biol. Chem., 285, 3235-3244.
[Zhou 2010a] Zhou, X.L.; Wang, M.; Tan, M.; Huang, Q.; Eriani, G.; Wang, E.D. Functional characterization of leucine-specific domain 1 from eukaryal and archaeal leucyl-tRNA synthetases (2010), Biochem. J., 429, 505-513.
[Zhou 2010b] Zhou, X.L.; Tan, M.; Wang, M.; Chen, X.; Wang, E.D. Post-transfer editing by a eukaryotic leucyl-tRNA synthetase resistant to the broad-spectrum drug AN2690 (2010), Biochem. J., 430, 325-333.
[Hagiwara 2010] Hagiwara, Y.; Field, M.J.; Nureki, O.; Tateno, M. Editing mechanism of aminoacyl-tRNA synthetases operates by a hybrid ribozyme/protein catalyst (2010), J. Am. Chem. Soc., 132, 2751-2758.
[Ding 2011] Ding, D.; Meng, Q.; Gao, G.; Zhao, Y.; Wang, Q.; Nare, B.; Jacobs, R.; Rock, F.; Alley, M.R.; Plattner, J.J.; Chen, G.; Li, D.; Zhou, H. Design, synthesis, and structure-activity relationship of Trypanosoma brucei leucyl-tRNA synthetase inhibitors as antitrypanosomal agents (2011), J. Med. Chem., 54, 1276-1287.
[Chen 2011] Chen, X.; Ma, J.J.; Tan, M.; Yao, P.; Hu, Q.H.; Eriani, G.; Wang, E.D. Modular pathways for editing non-cognate amino acids by human cytoplasmic leucyl-tRNA synthetase (2011), Nucleic Acids Res., 39, 235-247.
[Hu 2013] Hu, Q.H.; Huang, Q.; Wang, E.D. Crucial role of the C-terminal domain of Mycobacterium tuberculosis leucyl-tRNA synthetase in aminoacylation and editing (2013), Nucleic Acids Res., 41, 1859-1872.
[Fang 2014] Fang, Z.P.; Wang, M.; Ruan, Z.R.; Tan, M.; Liu, R.J.; Zhou, M.; Zhou, X.L.; Wang, E.D. Coexistence of bacterial leucyl-tRNA synthetases with archaeal tRNA binding domains that distinguish tRNALeu in the archaeal mode (2014), Nucleic Acids Res., 42, 5109-5124.
[Li 2013] Li, L.; Palencia, A.; Lukk, T.; Li, Z.; Luthey-Schulten, Z.A.; Cusack, S.; Martinis, S.A.; Boniecki, M.T. Leucyl-tRNA synthetase editing domain functions as a molecular rheostat to control codon ambiguity in Mycoplasma pathogens (2013), Proc. Natl. Acad. Sci. USA, 110, 3817-3822.
[Choi 2017] Choi, H.; Son, J.B.; Kang, J.; Kwon, J.; Kim, J.H.; Jung, M.; Kim, S.K.; Kim, S.; Mun, J.Y. Leucine-induced localization of Leucyl-tRNA synthetase in lysosome membrane (2017), Biochem. Biophys. Res. Commun., 493, 1129-1135 .
[Yoon 2016] Yoon, M.S.; Son, K.; Arauz, E.; Han, J.M.; Kim, S.; Chen, J. Leucyl-tRNA synthetase activates Vps34 in amino acid-sensing mTORC1 signaling (2016), Cell Rep., 16, 1510-1517 .
[Kim 2016] Kim, C.; Jung, J.; Tung, T.T.; Park, S.B. beta-Turn mimetic-based stabilizers of protein-protein interactions for the study of the non-canonical roles of leucyl-tRNA synthetase (2016), Chem. Sci., 7, 2753-2761 .
[Sato 2018] Sato, Y.; Sato, Y.; Suzuki, R.; Obeng, K.; Yoshizawa, F. Leucyl-tRNA synthetase is required for the myogenic differentiation of C2C12 myoblasts, but not for hypertrophy or metabolic alteration of myotubes (2018), Exp. Cell Res., 364, 184-190 .
[Giordano 2015] Giordano, C.; Morea, V.; Perli, E.; dAmati, G. The phenotypic expression of mitochondrial tRNA-mutations can be modulated by either mitochondrial leucyl-tRNA synthetase or the C-terminal domain thereof (2015), Front. Genet., 6, 113 .
[Wang 2014] Wang, L.; Lin, Y.; Bian, Y.; Liu, L.; Shao, L.; Lin, L.; Qu, B.; Zhao, F.; Gao, X.; Li, Q. Leucyl-tRNA synthetase regulates lactation and cell proliferation via mTOR signaling in dairy cow mammary epithelial cells (2014), Int. J. Mol. Sci., 15, 5952-5969 .
[Yan 2015] Yan, W.; Ye, Q.; Tan, M.; Chen, X.; Eriani, G.; Wang, E.D. Modulation of aminoacylation and editing properties of leucyl-tRNA synthetase by a conserved structural module (2015), J. Biol. Chem., 290, 12256-12267 .
[Gudzera 2016] Gudzera, O.I.; Golub, A.G.; Bdzhola, V.G.; Volynets, G.P.; Kovalenko, O.P.; Boyarshin, K.S.; Yaremchuk, A.D.; Protopopov, M.V.; Yarmoluk, S.M.; Tukalo, M.A. Identification of Mycobacterium tuberculosis leucyl-tRNA synthetase (LeuRS) inhibitors among the derivatives of 5-phenylamino-2H-[1,2,4]triazin-3-one (2016), J. Enzyme Inhib. Med. Chem., 31, 201-207 .
[Kumar 2015] Kumar, M.; Kumar, S.A.; Dimkovikj, A.; Baykal, L.N.; Banton, M.J.; Outlaw, M.M.; Polivka, K.E.; Hellmann-Whitaker, R.A. Zinc is the molecular switch that controls the catalytic cycle of bacterial leucyl-tRNA synthetase (2015), J. Inorg. Biochem., 142, 59-67 .
[Dulic 2018] Dulic, M.; Cvetesic, N.; Zivkovic, I.; Palencia, A.; Cusack, S.; Bertosa, B.; Gruic-Sovulj, I. Kinetic origin of substrate specificity in post-transfer editing by leucyl-tRNA synthetase (2018), J. Mol. Biol., 430, 1-16 .
[Huang 2014] Huang, Q.; Zhou, X.L.; Hu, Q.H.; Lei, H.Y.; Fang, Z.P.; Yao, P.; Wang, E.D. A bridge between the aminoacylation and editing domains of leucyl-tRNA synthetase is crucial for its synthetic activity (2014), RNA, 20, 1440-1450 .